One subsystem of iECUMN_1333, a genome-scale metabolic model of Escherichia coli UMN026: 4 reactions and 2 genes.

1. E. coli biomass objective function (iJO1366) - WT - with 53.95 GAM estimate
   0.000223 10-Formyltetrahydrofolate [cytosol] + 0.000223 2-Demethylmenaquinol 8 [cytosol] + 2.5e-05 [2Fe-2S] iron-sulfur cluster [cytosol] + 0.000248 [4Fe-4S] iron-sulfur cluster [cytosol] + 0.000223 5-Methyltetrahydrofolate [cytosol] + 0.000279 Acetyl-CoA [cytosol] + 0.000223 Adenosylcobalamin [cytosol] + 0.499149 L-Alanine [cytosol] + 0.000223 S-Adenosyl-L-methionine [cytosol] + 0.28742 L-Arginine [cytosol] + 0.234232 L-Asparagine [cytosol] + 0.234232 L-Aspartate [cytosol] + 54.12 ATP [cytosol] + 0.000116 Bis-molybdopterin guanine dinucleotide [cytosol] + 2e-06 Biotin [cytosol] + 0.004952 Calcium [cytosol] + 0.000223 Chorismate [cytosol] + 0.004952 Chloride [cytosol] + 0.002944 Cardiolipin (tetrahexadecanoyl, n-C16:0) [periplasm] + 0.00229 Cardiolipin (tetrahexadec-9-enoyl, n-C16:1) [periplasm] + 0.00118 Cardiolipin (tetraoctadec-11-enoyl, n-C18:1) [periplasm] + 0.000168 Coenzyme A [cytosol] + 2.4e-05 Co2+ [cytosol] + 0.008151 Core oligosaccharide lipid A [extracellular space] + 0.129799 CTP [cytosol] + 0.000674 Copper [cytosol] + 0.088988 L-Cysteine [cytosol] + 0.024805 DATP [cytosol] + 0.025612 DCTP [cytosol] + 0.025612 DGTP [cytosol] + 0.024805 DTTP [cytosol] + 0.000223 Enterochelin [cytosol] + 0.000223 Flavin adenine dinucleotide oxidized [cytosol] + 0.006388 Fe2+ [cytosol] + 0.007428 Iron (Fe3+) [cytosol] + 0.255712 L-Glutamine [cytosol] + 0.255712 L-Glutamate [cytosol] + 0.595297 Glycine [cytosol] + 0.154187 Glycogen [cytosol] + 0.000223 Reduced glutathione [cytosol] + 0.209121 GTP [cytosol] + 48.7529 H2O [cytosol] + 0.000223 Heme O [cytosol] + 0.092056 L-Histidine [cytosol] + 0.282306 L-Isoleucine [cytosol] + 0.18569 Potassium [cytosol] + 0.437778 L-Leucine [cytosol] + 3e-06 Lipoate (protein bound) [cytosol] + 0.333448 L-Lysine [cytosol] + 3.1e-05 Malonyl CoA [cytosol] + 0.149336 L-Methionine [cytosol] + 0.008253 Magnesium [cytosol] + 0.000223 5,10-Methylenetetrahydrofolate [cytosol] + 0.000658 Manganese [cytosol] + 7e-06 Molybdate [cytosol] + 7e-06 Molybdopterin cytosine dinucleotide [cytosol] + 7e-06 Molybdopterin guanine dinucleotide [cytosol] + 0.000223 Menaquinol 8 [cytosol] + 0.001345 Two linked disacharide tripeptide murein units (uncrosslinked, middle of chain) [periplasm] + 0.000605 Two disacharide linked murein units, tripeptide crosslinked tetrapeptide (A2pm->D-ala) (middle of chain) [periplasm] + 0.005381 Two linked disacharide tetrapeptide murein units (uncrosslinked, middle of chain) [periplasm] + 0.005448 Two disacharide linked murein units, tetrapeptide corsslinked tetrapeptide (A2pm->D-ala) (middle of chain) [periplasm] + 0.000673 Three disacharide linked murein units (tetrapeptide crosslinked tetrapeptide (A2pm->D-ala) & tetrapeptide corsslinked tetrapeptide (A2pm->D-ala)) (middle of chain) [periplasm] + 0.001787 Nicotinamide adenine dinucleotide [cytosol] + 4.5e-05 Nicotinamide adenine dinucleotide - reduced [cytosol] + 0.000112 Nicotinamide adenine dinucleotide phosphate [cytosol] + 0.000335 Nicotinamide adenine dinucleotide phosphate - reduced [cytosol] + 0.012379 Ammonium [cytosol] + 0.000307 Nickel [cytosol] + 0.012366 Phosphatidylethanolamine (dihexadecanoyl, n-C16:0) [cytosol] + 0.031798 Phosphatidylethanolamine (dihexadecanoyl, n-C16:0) [periplasm] + 0.009618 Phosphatidylethanolamine (dihexadec-9enoyl, n-C16:1) [cytosol] + 0.024732 Phosphatidylethanolamine (dihexadec-9enoyl, n-C16:1) [periplasm] + 0.004957 Phosphatidylethanolamine (dioctadec-11-enoyl, n-C18:1) [cytosol] + 0.012747 Phosphatidylethanolamine (dioctadec-11-enoyl, n-C18:1) [periplasm] + 0.005707 Phosphatidylglycerol (dihexadecanoyl, n-C16:0) [cytosol] + 0.004892 Phosphatidylglycerol (dihexadecanoyl, n-C16:0) [periplasm] + 0.004439 Phosphatidylglycerol (dihexadec-9-enoyl, n-C16:1) [cytosol] + 0.003805 Phosphatidylglycerol (dihexadec-9-enoyl, n-C16:1) [periplasm] + 0.002288 Phosphatidylglycerol (dioctadec-11-enoyl, n-C18:1) [cytosol] + 0.001961 Phosphatidylglycerol (dioctadec-11-enoyl, n-C18:1) [periplasm] + 0.180021 L-Phenylalanine [cytosol] + 0.000223 Protoheme [cytosol] + 0.214798 L-Proline [cytosol] + 0.03327 Putrescine [cytosol] + 0.000223 Pyridoxal 5'-phosphate [cytosol] + 0.000223 Ubiquinol-8 [cytosol] + 0.000223 Riboflavin [cytosol] + 0.209684 L-Serine [cytosol] + 0.000223 Siroheme [cytosol] + 0.004126 Sulfate [cytosol] + 0.006744 Spermidine [cytosol] + 9.8e-05 Succinyl-CoA [cytosol] + 0.000223 5,6,7,8-Tetrahydrofolate [cytosol] + 0.000223 Thiamine diphosphate [cytosol] + 0.246506 L-Threonine [cytosol] + 0.055234 L-Tryptophan [cytosol] + 0.133993 L-Tyrosine [cytosol] + 5.5e-05 Undecaprenyl diphosphate [cytosol] + 0.140101 UTP [cytosol] + 0.411184 L-Valine [cytosol] + 0.000324 Zinc [cytosol] -> 53.95 ADP [cytosol] + 53.95 H+ [cytosol] + 53.9459 Phosphate [cytosol] + 0.749831 Diphosphate [cytosol]

2. E. coli biomass objective function (iJO1366) - core - with 53.95 GAM estimate
   0.000223 10-Formyltetrahydrofolate [cytosol] + 2.6e-05 [2Fe-2S] iron-sulfur cluster [cytosol] + 0.000223 2-Octaprenyl-6-hydroxyphenol [cytosol] + 0.00026 [4Fe-4S] iron-sulfur cluster [cytosol] + 0.513689 L-Alanine [cytosol] + 0.000223 S-Adenosyl-L-methionine [cytosol] + 0.295792 L-Arginine [cytosol] + 0.241055 L-Asparagine [cytosol] + 0.241055 L-Aspartate [cytosol] + 54.1248 ATP [cytosol] + 0.000122 Bis-molybdopterin guanine dinucleotide [cytosol] + 2e-06 Biotin [cytosol] + 0.005205 Calcium [cytosol] + 0.005205 Chloride [cytosol] + 0.000576 Coenzyme A [cytosol] + 2.5e-05 Co2+ [cytosol] + 0.133508 CTP [cytosol] + 0.000709 Copper [cytosol] + 0.09158 L-Cysteine [cytosol] + 0.026166 DATP [cytosol] + 0.027017 DCTP [cytosol] + 0.027017 DGTP [cytosol] + 0.026166 DTTP [cytosol] + 0.000223 Flavin adenine dinucleotide oxidized [cytosol] + 0.006715 Fe2+ [cytosol] + 0.007808 Iron (Fe3+) [cytosol] + 0.26316 L-Glutamine [cytosol] + 0.26316 L-Glutamate [cytosol] + 0.612638 Glycine [cytosol] + 0.215096 GTP [cytosol] + 48.6015 H2O [cytosol] + 0.094738 L-Histidine [cytosol] + 0.290529 L-Isoleucine [cytosol] + 0.195193 Potassium [cytosol] + 0.019456 KDO(2)-lipid IV(A) [extracellular space] + 0.450531 L-Leucine [cytosol] + 0.343161 L-Lysine [cytosol] + 0.153686 L-Methionine [cytosol] + 0.008675 Magnesium [cytosol] + 0.000223 5,10-Methylenetetrahydrofolate [cytosol] + 0.000691 Manganese [cytosol] + 7e-06 Molybdate [cytosol] + 0.013894 Two disacharide linked murein units, pentapeptide crosslinked tetrapeptide (A2pm->D-ala) (middle of chain) [periplasm] + 0.001831 Nicotinamide adenine dinucleotide [cytosol] + 0.000447 Nicotinamide adenine dinucleotide phosphate [cytosol] + 0.013013 Ammonium [cytosol] + 0.000323 Nickel [cytosol] + 0.017868 Phosphatidylethanolamine (dihexadecanoyl, n-C16:0) [cytosol] + 0.045946 Phosphatidylethanolamine (dihexadecanoyl, n-C16:0) [periplasm] + 0.054154 Phosphatidylethanolamine (dihexadec-9enoyl, n-C16:1) [cytosol] + 0.02106 Phosphatidylethanolamine (dihexadec-9enoyl, n-C16:1) [periplasm] + 0.185265 L-Phenylalanine [cytosol] + 0.000223 Protoheme [cytosol] + 0.221055 L-Proline [cytosol] + 0.000223 Pyridoxal 5'-phosphate [cytosol] + 0.000223 Riboflavin [cytosol] + 0.215792 L-Serine [cytosol] + 0.000223 Siroheme [cytosol] + 0.004338 Sulfate [cytosol] + 0.000223 5,6,7,8-Tetrahydrofolate [cytosol] + 0.000223 Thiamine diphosphate [cytosol] + 0.253687 L-Threonine [cytosol] + 0.056843 L-Tryptophan [cytosol] + 0.137896 L-Tyrosine [cytosol] + 5.5e-05 Undecaprenyl diphosphate [cytosol] + 0.144104 UTP [cytosol] + 0.423162 L-Valine [cytosol] + 0.000341 Zinc [cytosol] -> 53.95 ADP [cytosol] + 53.95 H+ [cytosol] + 53.9457 Phosphate [cytosol] + 0.773903 Diphosphate [cytosol]

3. ATP maintenance requirement, EC 3.6.1.5, 3.6.3.34, 3.6.3.20, 3.6.3.53, 3.6.3.8, 3.6.3.32, 3.6.4.12, 3.6.3.48, 3.6.3.40, 3.6.3.9, 3.6.3.23, 3.6.3.22, 3.6.3.54, 3.6.3.1, 3.6.1.8, 3.6.3.29, 3.6.3.17, 3.6.3.50, 3.6.3.39, 3.6.3.19, 3.6.3.4, 3.6.3.35, 3.6.3.16, 3.6.4.4, 3.6.3.37, 3.6.4.8, 3.6.3.31, 3.6.3.6, 3.6.4.5, 3.6.3.52, 3.6.3.2, 3.6.3.14, 3.6.3.51, 3.6.3.25, 3.6.3.38, 3.6.3.33, 3.6.3.43, 3.6.4.10, 3.6.4.13, 3.6.3.3, 3.6.3.10, 3.6.3.24, 3.6.3.44, 3.6.3.15, 3.6.3.5, 3.6.1.3, 3.6.1.15, 3.6.4.2, 3.6.4.3, 3.6.3.42, 3.6.3.11, 3.6.3.28, 3.6.3.30, 3.6.4.1, 3.6.4.11, 3.6.3.47, 3.6.4.6, 3.6.3.36, 3.6.3.21, 3.6.3.12, 3.6.3.18, 3.6.3.26, 3.6.3.27, 3.6.3.7, 3.6.4.9, 3.6.4.7, 3.6.3.46, 3.6.3.41, 3.6.3.49
   ATP + H2O -> ADP + H+ + Phosphate  (cytosol)

4. Nucleoside-triphosphatase (ATP), EC 3.6.1.5, 3.6.3.34, 3.6.3.20, 3.6.3.53, 3.6.3.8, 3.6.3.32, 3.6.4.12, 3.6.3.48, 3.6.3.40, 3.6.3.9, 3.6.3.23, 3.6.3.22, 3.6.3.54, 3.6.3.1, 3.6.1.8, 3.6.3.29, 3.6.3.17, 3.6.3.50, 3.6.3.39, 3.6.3.19, 3.6.3.4, 3.6.3.35, 3.6.3.16, 3.6.4.4, 3.6.3.37, 3.6.4.8, 3.6.3.31, 3.6.3.6, 3.6.4.5, 3.6.3.52, 3.6.3.2, 3.6.3.14, 3.6.3.51, 3.6.3.25, 3.6.3.38, 3.6.3.33, 3.6.3.43, 3.6.4.10, 3.6.4.13, 3.6.3.3, 3.6.3.10, 3.6.3.24, 3.6.3.44, 3.6.3.15, 3.6.3.5, 3.6.1.3, 3.6.1.15, 3.6.4.2, 3.6.4.3, 3.6.3.42, 3.6.3.11, 3.6.3.28, 3.6.3.30, 3.6.4.1, 3.6.4.11, 3.6.3.47, 3.6.4.6, 3.6.3.36, 3.6.3.21, 3.6.3.12, 3.6.3.18, 3.6.3.26, 3.6.3.27, 3.6.3.7, 3.6.4.9, 3.6.4.7, 3.6.3.46, 3.6.3.41, 3.6.3.49
   ATP + H2O -> ADP + H+ + Phosphate  (cytosol)
   Genes: hscC or rsgA

Genes: hscC, rsgA

Subsystem: Biomass and maintenance functions